argatroban
Homo sapiens, Comparative Toxicogenomics Database, MeSH C031942

Interactions in context:
- argatroban binds to and results in decreased activity of F2 protein (PMID 15080313, 16084352, 18449412)

Effects on cell and tissue processes:
- argatroban results in decreased cellular metabolic process, in Hep G2 Cells (PMID 36617552)
- argatroban results in decreased cellular metabolic process, in Hepatocytes, Cell Line, Tumor (PMID 36617552)
